Organism: Koribacter versatilis (strain Ellin345)

Sub-pathway: (S)-dihydroorotate from bicarbonate
Step 1 of 3: Carbamoyl phosphate synthase large chain, gene carB (Acid345_2197), UniProt Q1IPK2, EC 6.3.4.16, 6.3.5.5
  hydrogencarbonate + L-glutamine + 2 ATP + H2O = carbamoyl phosphate + L-glutamate + 2 ADP + phosphate + 2 H(+) [RHEA:18633]
  hydrogencarbonate + NH4(+) + 2 ATP = carbamoyl phosphate + 2 ADP + phosphate + 2 H(+) [RHEA:18029]
  Cofactors: Mg(2+), Mn(2+)
  Evidence for the pathway: by sequence model
Step 2 of 3: Aspartate carbamoyltransferase catalytic subunit, gene pyrB (Acid345_4569), UniProt Q1IHT1, EC 2.1.3.2
  carbamoyl phosphate + L-aspartate = N-carbamoyl-L-aspartate + phosphate + H(+) [RHEA:20013]
  Function: Catalyzes the condensation of carbamoyl phosphate and aspartate to form carbamoyl aspartate and inorganic phosphate, the committed step in the de novo pyrimidine nucleotide biosynthesis pathway.
  Evidence for the pathway: by sequence model

Pathway: UMP biosynthesis via de novo pathway (pyrimidine metabolism) in Koribacter versatilis (strain Ellin345).
